# 2-hydroxymethylglutarate dehydrogenase
KEGG ortholog K19647
Symbol: hgd
EC: 1.1.1.291

Reactions catalysed:
2-Formylglutarate + NADH + H+ <=> (S)-2-(Hydroxymethyl)glutarate + NAD+ (R07985)

Pathways:
Nicotinate and nicotinamide metabolism (map00760)
Microbial metabolism in diverse environments (map01120)

Functional classification:
Enzymes > 1. Oxidoreductases > 1.1  Acting on the CH-OH group of donors > 1.1.1  With NAD+ or NADP+ as acceptor > 1.1.1.291  2-hydroxymethylglutarate dehydrogenase

Cross-references:
COG: COG2084
GO: 0043718

References:
Alhapel A et al. Molecular and functional analysis of nicotinate catabolism in Eubacterium barkeri. Proc Natl Acad Sci U S A 103:12341-6 (2006) doi:10.1073/pnas.0601635103
